# Flavoxanthin
KEGG compound C08594

Properties:
  Formula: C40H56O3
  Exact mass: 584.4229
  Mol weight: 584.87

Classification:
  Lipids > PR  Prenol lipids > PR01 Isoprenoids > PR0107 C40 isoprenoids (tetraterpenes)
  Phytochemical compounds > Terpenoids > Carotenoids and apocarotenoids > Carotenoids

Cross-references:
  CAS: 512-29-8
  PubChem: 10787
  ChEBI: 5087
  LIPIDMAPS: LMPR01070271
  KNApSAcK: C00003772
  J-GLOBAL: J161.433I
